Organism: Homo sapiens
Category: Drug Action

Compounds and other labels in the diagram
Chlorhexidine

Pathway: Chlorhexidine Drug Metabolism Action Pathway (SMP0143313, PW144981)